A KEGG ortholog group

Pathways:
* MAPK signaling pathway (map04010)
* NF-kappa B signaling pathway (map04064)
* Sphingolipid signaling pathway (map04071)
* Apoptosis (map04210)
* Necroptosis (map04217)
* RIG-I-like receptor signaling pathway (map04622)
* IL-17 signaling pathway (map04657)
* TNF signaling pathway (map04668)
* Adipocytokine signaling pathway (map04920)
* Alcoholic liver disease (map04936)
* Pathogenic Escherichia coli infection (map05130)
* Shigellosis (map05131)
* Salmonella infection (map05132)
* Tuberculosis (map05152)
* Hepatitis C (map05160)
* Measles (map05162)
* Human cytomegalovirus infection (map05163)
* Influenza A (map05164)
* Human papillomavirus infection (map05165)
* Kaposi sarcoma-associated herpesvirus infection (map05167)
* Herpes simplex virus 1 infection (map05168)
* Epstein-Barr virus infection (map05169)
* Human immunodeficiency virus 1 infection (map05170)
* Viral carcinogenesis (map05203)

The ortholog described above: tumor necrosis factor receptor type 1-associated DEATH domain protein
KEGG ortholog K03171
Symbol: TRADD

Genes in model organisms:
* Homo sapiens (human): TRADD
* Mus musculus (house mouse): Tradd
* Rattus norvegicus (rat): Tradd
* Danio rerio (zebrafish): tradd

References:
* Hsu H et al. The TNF receptor 1-associated protein TRADD signals cell death and NF-kappa B activation. Cell 81:495-504 (1995) PMID:7758105
